Pathway figure: Mapping Biological Networks from Quantitative Data-Independent Acquisition Mass Spectrometry Proteomic Data: Data to Knowledge Pipelines
Paper: Mapping Biological Networks from Quantitative Data-Independent Acquisition Mass Spectrometry Proteomic Data: Data to Knowledge Pipelines. Erin L. Crowgey, et al. Methods Mol Biol. ;1558:395-413. PMC6844627, F4
Possible Homo sapiens genes, matched automatically to the figure's text: GAPDH, CLIC4, ENO3, TNNT2, HSPD1, TNNI3, CRYAB, FABP3, LDB3, VIM, CYCS, FLNC, DUSP3, UBC
Possible Mus musculus genes, matched automatically to the figure's text: Gapdh, Clic4, Eno3, Tnnt2, Hspd1, Tnni3, Cryab, Fabp3, Ldb3, Vim, Cycs, Flnc, Dusp3, Ubc

Caption: The top citrullinated proteins for [ref] were up-loaded and analyzed in cytoscape via reactomeFI. Circles nodes represent proteins that were differentially citrullinated, whereas triangle nodes represent proteins that were not reported as having differenitally citrullinated residues, but are linked to proteins, through protein-protein interactions (grey lines) that do have differentially regulated citrullinated residues. The top 3 pathways enriched per module were extracted. Module 1: Striated muscle contraction, hypertrophic cardiomyopathy, and dilated cardiomyopathy. Module 2: glycolysis/gluconeogenesis. Biosynthesis of amino acids, and validated targets of c-myc transcriptional activation. Module 3: Parkinson’s disease, The citric acid cycle and respiratory electron transport, and Huntington disease. Module 4: Tyrosine metabolism, Fatty acid degradation, and retinol metabolism. Module 5: The citric acid (TCA) cycle and respiratory electron transport, carbon metabolism, and metabolic pathway.
